Relations of Homo sapiens CCDC160 in Comparative Toxicogenomics Database, through Pathway Commons
Gene-to-gene relations here were derived automatically, often by joining two papers through a shared chemical. They need not mean that one gene acts on the other.

CCDC160 has its expression controlled by PPARA [PMID 19710929].
CCDC160 is affected by 17beta-hydroxy-5alpha-androstan-3-one [PMID 29581250]; aldehyde [PMID 25014914]; all-trans-retinoic acid [PMID 21934132]; benzo[a]pyrene [PMID 27901495]; butanal [PMID 26079696]; nickel atom [PMID 25583101]; pentanal [PMID 26079696]; pirinixic acid [PMID 19710929]; propanal [PMID 26079696]; sunitinib [PMID 31533062]; triclosan [PMID 30510588]; valproic acid [PMID 28001369, 29154799].